EC 1.1.1.62: 17beta-estradiol 17-dehydrogenase (BRENDA) (part 9 of 9)
Reaction: 17beta-estradiol + NAD(P)+ = estrone + NAD(P)H + H+

Liu, J.; He, P.; Lin, L.; Zhao, Y.; Deng, W.; Ding, H.; Li, Q.; Wang, Z. Characterization of a highly specific monoclonal antibody against human aldo-keto reductase AKR1C3 (2019), Steroids, 143, 73-79 .
Organisms: Homo sapiens
Protein: AKR1C3 (P42330)
Function: metabolism besides as a biomarker in cancer, AKR1C3 is important in the reduction of steroids and prostaglandins, and function as part of a chemical barrier to defend the body from intrusion of toxic chemicals
Expression: expression is relatively low in most tissues and high in prostate and mammary glands in regulating androgen and estrogen levels. In many cancers, overexpression of AKR1C3 is observed (up-regulated)
Application: diagnostics the mouse monoclonal antibody for AKR1C3, 10B10, is highly specific and sensitive for detecting AKR1C3 expression including patient samples. The proper detection of AKR1C3 expression is critical for therapeutics targeting AKR1C3, 10B10 will be a valuable tool in clinic for AKR1C3 precision therapy. 10B10 is specific to AKR1C3 protein and has a very low cross-activity against other AKR1 proteins
Names used: AKR1C3; type 2 3alpha-hydroxysteroid dehydrogenase/type 5 17beta-hydroxysteroid dehydrogenase

Sali, V.K.; Mani, S.; Meenaloshani, G.; Velmurugan Ilavarasi, A.; Vasanthi, H.R. Type 5 17-hydroxysteroid dehydrogenase/prostaglandin F synthase (AKR1C3) inhibition and potential anti-proliferative activity of cholest-4-ene-3,6-dione in MCF-7 breast cancer cells (2020), Steroids, 159, 108638 .
Organisms: Homo sapiens
Protein: AKR1C3 (P42330)
Natural substrates and products: estrone + NADPH + H+ -> 17beta-estradiol + NADP+
Inhibitors (-): cholest-4-ene-3,6-dione (cholest-4-ene-3,6-dione arrests the enzymatic conversion of estrone to 17-beta estradiol, by inhibiting AKR1C3 in intact MCF-7 cells. It can be used as a molecular scaffold for further development of l small-molecules with better specificity towards AKR1C3; the inhibitor occupies the binding region of AKR1C3 with almost similar orientation as indomethacin, thereby acting as an antagonistic agent for AKR1C3. It induces inhibition of AKR1C3 and cell death in MCF-7 cells. IT can be used as a molecular scaffold for development of novel small-molecules with better specificity towards AKR1C3); indomethacin (specific inhibitor for AKR1C3)
Source tissue: MCF-7 cell
Names used: AKR1C3; type 5 17-hydroxysteroid dehydrogenase/prostaglandin F synthase

Wang, P.; Zheng, D.; Wang, Y.; Liang, R. One 3-oxoacyl-(acyl-carrier-protein) reductase functions as 17beta-hydroxysteroid dehydrogenase in the estrogen-degrading Pseudomonas putida SJTE-1 (2018), Biochem. Biophys. Res. Commun., 505, 910-916 .
Organisms: Pseudomonas putida, Pseudomonas putida SJTE-1
Natural substrates and products: 17beta-estradiol + NAD+ -> estrone + NADH + H+ [Pseudomonas putida, Pseudomonas putida SJTE-1]
Substrates and products: 17beta-estradiol + NAD+ -> estrone + NADH + H+ (transformation efficiency of 17beta-estradiol into estrone is over 96.6% in five minutes) [Pseudomonas putida, Pseudomonas putida SJTE-1]
Cofactors: NAD+ (no activity with NADP+) [Pseudomonas putida]; NADH (no activity with NADPH) [Pseudomonas putida]
Metals and ions: Mg2+ (weak stimulation) [Pseudomonas putida]; Mn2+ (weak stimulation) [Pseudomonas putida]
Inhibitors (-): Ca2+ (5 mM, about 40% loss of activity) [Pseudomonas putida]; Cu2+ (5 mM, about 70% loss of activity) [Pseudomonas putida]; Zn2+ (5 mM, about 80% loss of activity) [Pseudomonas putida]
KM: 0.082 mM for 17beta-estradiol (pH 9.0, 37°C) [Pseudomonas putida]; 0.75 mM for estrone (pH 9.0, 37°C) [Pseudomonas putida]
kcat: 0.89 s-1 for estrone (pH 9.0, 37°C) [Pseudomonas putida]; 2.1 s-1 for 17beta-estradiol (pH 9.0, 37°C) [Pseudomonas putida]
kcat/KM: 1.19 mM-1 s-1 for estrone (pH 9.0, 37°C) [Pseudomonas putida]; 25.61 mM-1 s-1 for 17beta-estradiol (pH 9.0, 37°C) [Pseudomonas putida]
Function: metabolism (the enzyme plays an important role in estrogen metabolism) [Pseudomonas putida]
pH optimum: 9 [Pseudomonas putida]
pH range: 6-11 (pH 6.0: about 30% of maximal activity, pH 11.0: about 40% of maximal activity) [Pseudomonas putida]
Temperature optimum: 37 °C [Pseudomonas putida]
Temperature range: 25-50 °C (25°C: about 35% of maximal activity, 50°C: about 40% of maximal activity) [Pseudomonas putida]
Cloning: overexpression in Escherichia coli BL21(DE3) strain [Pseudomonas putida]